MNXR170170: reaction in the MetaNetX namespace

Reaction: reduced [NADPH--hemoprotein reductase] + prostaglandin I2 + O2 = oxidized [NADPH--hemoprotein reductase] + 19-hydroxy-prostaglandin I2 + H2O
Not balanced or not checked.
Compounds:
- reduced [NADPH--hemoprotein reductase] (MNXM1090405; rheaG:11964)
- prostaglandin I2 (MNXM1197; chebi:57403), C20H31O5, charge -1, SMILES CCCCC[C@H](O)/C=C/[C@@H]1[C@H]2C/C(=C/CCCC(=O)[O-])O[C@H]2C[C@H]1O
- O2 (MNXM735438; chebi:15379), O2, charge 0, SMILES O=O
- oxidized [NADPH--hemoprotein reductase] (MNXM1090406; rheaG:11965)
- 19-hydroxy-prostaglandin I2 (MNXM745375; chebi:137987), C20H31O6, charge -1, SMILES CC(O)CCC[C@H](O)/C=C/[C@@H]1[C@H]2C/C(=C/CCCC(=O)[O-])O[C@H]2C[C@H]1O
- H2O (WATER; mnx:WATER), H2O, charge 0, SMILES [H]O[H]

The same reaction in each source database:
- Rhea 53932: prostaglandin I2 + reduced [NADPH--hemoprotein reductase] + O2 = 19-hydroxy-prostaglandin I2 + oxidized [NADPH--hemoprotein reductase] + H2O + H(+)
